CTH deficiency
KEGG variant 1491v1, Homo sapiens
Type: Loss of function
Gene: CTH  cystathionine gamma-lyase isoform 1

[Variations]
- mutations; OmimVar: 607657

[Networks]
- Methionine metabolism (nt06030)

[Diseases]
- Cystathioninuria (H00182)

[References]
- Wang J and Hegele RA. Genomic basis of cystathioninuria (MIM 219500) revealed by multiple mutations in cystathionine gamma-lyase (CTH). Hum Genet 112:404-8 (2003) doi:10.1007/s00439-003-0906-8
